# breast cancer, triple negative

Organism: Homo sapiens
Source: PhosphoSitePlus disease-associated sites

Proteins with increased modification (4):
- AR (androgen receptor): S516-p increased (poorer patient survival); PMID 28415597
- PELP1 (proline, glutamate and leucine rich protein 1): S1033-p increased; PMID 25788226
- SRC (SRC proto-oncogene, non-receptor tyrosine kinase): Y419-p increased (higher in basal subtype BC;TNBC); PMID 26923594
- TAB3 (TGF-beta activated kinase 1 (MAP3K7) binding protein 3): S408-gl increased (cancer metastasis and poor prognosis); PMID 27009840

Proteins with other changes (1):
- EZH2 (enhancer of zeste 2 polycomb repressive complex 2 subunit): T416-p ; PMID 26279746
